Organism: Homo sapiens
Source: CellChatDB complex, pathway

Members (3):
SSTR5, UTS2B, UTS2R

Category: UROTENSIN